Category: Encompassing thick ascending limbs
Organism: Homo sapiens
Source: UniProt tissue, tissue

Members (4):
- ATP6V1B1, ATP6V1B2, ATP6V1E1, ATP6V1G1